# Guanylate cyclase soluble subunit alpha-1 (gene GUCY1A1, UniProt P19687, BMDBP01117)

Organism: Bos taurus
Type: enzyme
EC: 4.6.1.2
General function: Signal transduction mechanisms

## Reactions
Guanosine triphosphate => Guanosine 2',3'-cyclic phosphate + Pyrophosphate
Guanosine triphosphate => Cyclic GMP

## Associated metabolites
Pyrophosphate; Cyclic GMP

## Pathways
Ion Channels and Their Functional Role in Vascular Endothelium (SMP0108207); Purine Metabolism (SMP0087239)